5-Methoxypsoralen
Rattus norvegicus, Comparative Toxicogenomics Database, MeSH D000078223

Interactions in context:
- 5-Methoxypsoralen inhibits the reaction [Isoproterenol results in decreased phosphorylation of AKT1 protein] (PMID 35815753)
- 5-Methoxypsoralen inhibits the reaction [Isoproterenol results in decreased activity of CAT protein] (PMID 35815753)
- 5-Methoxypsoralen inhibits the reaction [Isoproterenol results in increased expression of IL1B protein] (PMID 35815753)
- 5-Methoxypsoralen inhibits the reaction [Isoproterenol results in increased expression of IL6 protein] (PMID 35815753)
- 5-Methoxypsoralen inhibits the reaction [Isoproterenol results in decreased phosphorylation of NOS3 protein] (PMID 35815753)
- 5-Methoxypsoralen inhibits the reaction [Isoproterenol results in increased expression of TNF protein] (PMID 35815753)
- 5-Methoxypsoralen inhibits the reaction [Isoproterenol results in increased expression of TNNI3 protein] (PMID 35815753)
- 5-Methoxypsoralen inhibits the reaction [Isoproterenol results in increased expression of TNNT2 protein] (PMID 35815753)
- 5-Methoxypsoralen promotes the reaction [UGT1A1 protein results in increased glucuronidation of Bilirubin] (PMID 17599282)

Effects on cell and tissue processes:
- 5-Methoxypsoralen inhibits the reaction [[Isoproterenol affects glutathione metabolic process] which results in decreased abundance of Glutathione], in Plasma (PMID 35815753)
- 5-Methoxypsoralen inhibits the reaction [Isoproterenol results in decreased glutathione peroxidase activity], in Plasma (PMID 35815753)
- 5-Methoxypsoralen inhibits the reaction [Isoproterenol results in increased inflammatory response], in Heart (PMID 35815753)
- 5-Methoxypsoralen inhibits the reaction [[Isoproterenol affects lipid catabolic process] which results in increased abundance of Lipid Peroxides], in Serum (PMID 35815753)
- 5-Methoxypsoralen inhibits the reaction [[Isoproterenol affects lipid catabolic process] which results in increased abundance of Lipid Peroxides], in Heart (PMID 35815753)
- 5-Methoxypsoralen inhibits the reaction [[Isoproterenol affects lipid catabolic process] which results in increased abundance of Thiobarbituric Acid Reactive Substances], in Serum (PMID 35815753)
- 5-Methoxypsoralen inhibits the reaction [[Isoproterenol affects lipid catabolic process] which results in increased abundance of Thiobarbituric Acid Reactive Substances], in Heart (PMID 35815753)
- 5-Methoxypsoralen inhibits the reaction [Isoproterenol results in increased necrotic cell death], in Heart (PMID 35815753)
- 5-Methoxypsoralen inhibits the reaction [Isoproterenol results in decreased superoxide dismutase activity], in Plasma (PMID 35815753)
